APP695-GRIN1-GRIN2B-NETO1 complex
Homo sapiens, CORUM

Neuropilin tolloid-like 1 (Neto1), is a CUB domain-containing transmembrane protein that was recently identified as a novel component of the NMDA receptor complex. The APP695/GluN1/GluN2/Neto1 quaternary complex was demonstrated by co-immunoprecipitation (PMID: 23621516).

Synonyms: APP695-NR1-NR2B-NETO1 complex
Functions: NMDA glutamate receptor activity; regulation of NMDA receptor activity
Disease: APP is involved in Alzheimer's disease.
Drugs: Aducanumab reduced brain amyloid-beta plaques in a time- and dose-dependent manner and a slowed decline in cognition in the high-dose treated group. It has been the first drug targeting the AD pathologic hallmark and has effectively reduced the clinical progression of the disease, however, was only effective in the mild or early stages of AD (PMID: 36775284). Both memantine and ketamine inhibit NMDARs by occupying the NMDAR's ion channel and occluding current flow. Both drugs are open channel blockers: when the channel is closed, the drugs have little or no ability to enter an unblocked channel or to unbind after blocking the channel. Both drugs exhibit voltage dependence, entering the channel more quickly, leaving the channel more slowly, and inhibiting more effectively as a cell's membrane potential is hyperpolarized (PMID: 25462293).
Cell line: HEK293 cells
Purification: coimmunoprecipitation
Reference: PMID 23621516

Subunits (4):
- APP (amyloid beta precursor protein): Amyloid-beta precursor protein
- GRIN1 (glutamate ionotropic receptor NMDA type subunit 1): Glutamate receptor ionotropic, NMDA 1
- GRIN2B (glutamate ionotropic receptor NMDA type subunit 2B): Glutamate receptor ionotropic, NMDA 2B
- NETO1 (neuropilin and tolloid like 1): Neuropilin and tolloid-like protein 1
